Organism: Oceanospirillum sp. MED92
Source: RegPrecise 3
Regulator type: Transcription factor
Regulation mode: activator
Size: 1 genes in 1 operons
Method: comparative genomics reconstruction; positions are relative to the first gene's start codon

Regulated operons:
Operon zntA
  Site: ACCCTGAAGTTTACTTCAGGGT at -60 (score 6.1)
  zntA (MED92_02778): Lead, cadmium, zinc and mercury transporting ATPase (EC 3.6.3.3) (EC 3.6.3.5)

Regulon: ZntR regulon
Biological process: Zinc resistance
Effector: Zinc ion, (Zn2+)
Regulator family: MerR
Regulator locus tag: MED92_04874
Regulog: ZntR - Oceanospirillales/Alteromonadales
